Organism: Bacillus cereus

Sub-pathway: D-glyceraldehyde 3-phosphate and glycerone phosphate from D-glucose
Step 3 of 4: ATP-dependent 6-phosphofructokinase, gene pfkA, UniProt Q4MVY3, EC 2.7.1.11
  beta-D-fructose 6-phosphate + ATP = beta-D-fructose 1,6-bisphosphate + ADP + H(+) [RHEA:16109]
  Cofactors: Mg(2+)
  Regulation: Allosterically activated by ADP and other diphosphonucleosides, and allosterically inhibited by phosphoenolpyruvate.
  Location: Cytoplasm
  Function: Catalyzes the phosphorylation of D-fructose 6-phosphate to fructose 1,6-bisphosphate by ATP, the first committing step of glycolysis.
  Evidence for the pathway: by sequence model

Sub-pathway: D-glyceraldehyde 3-phosphate from glycerone phosphate
Step 1 of 1: Triosephosphate isomerase, gene tpiA, UniProt Q4MQ55, EC 5.3.1.1
  D-glyceraldehyde 3-phosphate = dihydroxyacetone phosphate [RHEA:18585]
  Location: Cytoplasm
  Function: Involved in the gluconeogenesis. Catalyzes stereospecifically the conversion of dihydroxyacetone phosphate (DHAP) to D-glyceraldehyde-3-phosphate (G3P).
  Evidence for the pathway: by sequence model

Sub-pathway: pyruvate from D-glyceraldehyde 3-phosphate
Step 1 of 5: Glyceraldehyde-3-phosphate dehydrogenase 1, gene gap1, UniProt Q4MQ58, EC 1.2.1.12
  D-glyceraldehyde 3-phosphate + phosphate + NAD(+) = (2R)-3-phospho-glyceroyl phosphate + NADH + H(+) [RHEA:10300]
  Location: Cytoplasm
  Function: Catalyzes the oxidative phosphorylation of glyceraldehyde 3-phosphate (G3P) to 1,3-bisphosphoglycerate (BPG) using the cofactor NAD. The first reaction step involves the formation of a hemiacetal intermediate between G3P and a cysteine residue, and this hemiacetal intermediate is then oxidized to a thioester, with concomitant reduction of NAD to NADH. The reduced NADH is then exchanged with the second NAD, and the thioester is attacked by a nucleophilic inorganic phosphate to produce BPG.
Step 1 of 5: Glyceraldehyde-3-phosphate dehydrogenase 2, gene gap2, UniProt P83077, EC 1.2.1.12
  D-glyceraldehyde 3-phosphate + phosphate + NAD(+) = (2R)-3-phospho-glyceroyl phosphate + NADH + H(+) [RHEA:10300]
  Location: Cytoplasm
  Evidence for the pathway: curator inference
Step 2 of 5: Phosphoglycerate kinase, UniProt P83075, EC 2.7.2.3
  (2R)-3-phosphoglycerate + ATP = (2R)-3-phospho-glyceroyl phosphate + ADP [RHEA:14801]
  Location: Cytoplasm

Pathway: glycolysis (carbohydrate degradation) in Bacillus cereus.
